superpathway of fatty acid biosynthesis II (plant) (part 1 of 2)

Organisms with evidence: Arabidopsis thaliana
Source: PlantCyc 17.0

Identifier: PWY-5156
Pathway class: Fatty Acid Biosynthesis
Sub-pathways: palmitate biosynthesis II (type II fatty acid synthase); stearate biosynthesis II (bacteria and plants); oleate biosynthesis I (plants); fatty acid biosynthesis initiation (type II)
Linked pathways: afattyacid -> long-chain fatty acid activation
References: PMID 11337402, 15215578, 1328217, 12624762, 2006187, 14660674

Summary:
Fatty acid biosynthesis in plants mainly occurs in plastids, although mitochondria are also capable to synthesize fatty acids[PMID 14660674]. The active sites for fatty acid biosynthesis are photosynthetic leaf mesophyll cells, seeds, and oil-accumulating fruits. In plants, the initial condensation of an acetyl group and a malonyl group to give rise to acetoacetyl-ACP is carried out by the condensing enzyme isoform KAS III. The enzyme specifically uses the substrates acetyl-CoA and malonyl-ACP. There is no evidence for the existence, or physiological significance if exists, of a bacterial version of the initial condensation reaction, which utilizes acetyl-ACP and malonyl-ACP[PMID 12624762]. Acetoacetyl-ACP (a beta-ketoacyl-ACP) then enters the elongation cycle, composed of four reactions. One cycle extends the chain length of an acyl-ACP by two carbon units using malonyl-ACP as the carbon donor. The condensing enzyme isoforms KASI and KASII are responsible for elongation steps from C4 to C16, and from C16 to C18, respectively. Unlike their bacterial counterparts, plants KAS I and KAS II do not accept unsaturated acyl-ACP substrates. In most plants, the primary products of the fatty acid elongation cycle are 16:0-ACP and 18:0-ACP. The first double bond is then introduced to 18:0-ACP by delta9 18:0-ACP desaturase, which is ubiquitous to all plants. Additional double bonds are inserted to oleate and palmitate after they are incorporated into lipids (glycolipid desaturation, phospholipid desaturation). Plants also contain very long-chain fatty acids (chain length larger than 18). The additional chain elongation occurs via the very long chain fatty acid biosynthesis pathway (very long chain fatty acid biosynthesis I) located in the ER. Free fatty acids are released from acyl-ACPs and are exported out of plastids.

Reactions in order (part 1 of 2):
[fatty acid biosynthesis initiation (type II)]
1. acetyl-CoA + a [carboxyl-carrier protein dimer]-N6-carboxybiotinyl-L-lysine => malonyl-CoA + a [biotin carboxyl-carrier-protein dimer]-N6-biotinyl-L-lysine (EC 2.1.3.15; RXN0-5055)
   no enzyme is linked to this step in the database
2. malonyl-CoA + ACP => coenzyme A + a malonyl-[acp] (EC 2.3.1.39; MALONYL-COA-ACP-TRANSACYL-RXN)
   enzyme: [acyl-carrier protein] S-malonyltransferase [Brassica napus], encoded by Fab D; evidence: PMID 9762909. Note: The only plant malonyl-CoA:ACP transcylase was cloned by using the E.coli homolog sequence. The Brassica napus protein was shown able to functional complement the E.coli fab D mutant.
   enzyme: malonyl-CoA:ACP transacylase [Pisum sativum], gene not recorded
3. acetyl-CoA + a malonyl-[acp] + H+ => an acetoacetyl-[acp] + coenzyme A + CO2 (EC 2.3.1.180; 2.3.1.180-RXN)
   no enzyme is linked to this step in the database
[palmitate biosynthesis II (type II fatty acid synthase)]
4. an acetoacetyl-[acp] + NADPH + H+ => a (3R)-3-hydroxybutanoyl-[acp] + NADP+ (EC 1.1.1.100; RXN-9514)
   enzyme: acetoacetyl-[acyl-carrier-protein]:NADPH+ oxidoreductase [Arabidopsis thaliana], encoded by AT1G24360; evidence: PMID 1575676. Note: cDNA clones encoding the fatty-acid- biosynthetic enzyme 3-oxoacyl-[acyl-carrier-protein] reductase, chloroplastic were isolated from an Arabidopsis thaliana leaf library. The N-terminal end of the coding region shows features typical of a stromal-targeting plastid-transit peptide. The deduced amino acid sequences have 41% and 55% identity respectively with the nodG-gene product of Rhizobium meliloti, one of the host-specific genes that restrict infectivity of this bacterium to a small range of host plants.
5. a (3R)-3-hydroxybutanoyl-[acp] => H2O + a (2E)-but-2-enoyl-[acp] (EC 4.2.1.59; 4.2.1.58-RXN)
   enzyme: 3-hydroxyacyl-[acyl-carrier-protein] dehydratase [Arabidopsis thaliana], encoded by AT2G22230
6. a (2E)-but-2-enoyl-[acp] + NADH + H+ => a butanoyl-[acp] + NAD+ (EC 1.3.1.9; RXN-9657)
   enzyme: enoyl-[acp] reductase [Brassica napus], gene not recorded (protein enoyl-[acyl-carrier-protein] reductase [NADH], chloroplastic); evidence: PMID 7075600, 6756317, 1912503. Note: Enoyl-[acp] reductase enzymes catalyze the final step in the fatty acid elongation cycle. The enzymes from animals utilize NADPH exclusively, and are specific for the A-form (EC 1.3.1.39). The yeast enzyme is also specific for NADPH, but requires the B-form (EC 1.3.1.10). The enzyme from E. coli can utilize either the B-form of NADPH (EC 1.3.1.10) or NADH (EC 1.3.1.9). Plants appear to have multiple enzymes that can utilize either NADH or NADPH, but only the NADH-dependent enzymes have been characterized so far. Plant enoyl-ACP reductases have been purified from several plants, including avocado mesocarp, spinach leaves and Brassica napus (rape seed) seeds [PMID 3732599, 2194572]. Two forms of enoyl-ACP reductase have been described (type I and type II) which differ with respect to the preferred hydrogen donor (NADPH or NADH) and substrate specificity. The native Brassica napus NADH-specific enoyl-ACP reductase has been purified to near homogeneity and was shown to consist of four identical subunits with a molecular mass of 34 kDa. The enzyme was purified again in 1991, and this time the protein was sequenced, and the sequence was used to locate a gene. The gene was expressed in E. coli, and activity was verified. Southern hybridizations showed that Brassica napus contains two pairs of related enoyl-[acp] reductase genes derived from the two distinct genes found in both its ancestors, Brassica oleracea and B. campestris.
7. a butanoyl-[acp] + a malonyl-[acp] + H+ => a 3-oxohexanoyl-[acp] + CO2 + ACP (EC 2.3.1.179, 2.3.1.41; RXN-9516)
   enzyme: butyryl-[acp]:malonyl-[acyl-carrier protein] C-acyltransferase (decarboxylating) [Arabidopsis thaliana], gene not recorded (protein 3-oxoacyl-[acyl-carrier-protein] synthase I, chloroplastic); located in mitochondrial lumen. Note: Plant chloroplasts have three isoforms of ketoacyl-[acp] synthase, encoded by KASI, KASII and KAS III. KAS III is important for the initial condensation, and accepts only uses (C2)-CoA compounds. KAS I is responsible for further chain elongation up to 14-carbon, and thus is responsible for the synthesis of a palmitoyl-[acp]. KAS II condenses a palmitoyl-[acp] with malonyl-ACP to form a stearoyl-[acp]. While KAS I and KAS II use beta-ketoacyl-[acp] as the priming unit, KAS III uses acetyl-CoA. A full length mRNA clone of the KASI gene was obtained, and found to share 89.9% identity to the mature castor bean KAS and 82.6 % amino acid identity to the mature barley KAS12. The transit peptide is 48 amino acid long, followed by a mature polypeptide of 425 amino acids. The gene was deposited at the Plant Gene Register as PGR95-027.
8. a 3-oxohexanoyl-[acp] + NADPH + H+ => a (3R)-3-hydroxyhexanoyl-[acp] + NADP+ (EC 1.1.1.100; RXN-9518)
   enzyme: (R)-3-hydroxyhexanoyl-[acyl-carrier-protein]:NADP+ oxidoreductase [Arabidopsis thaliana], encoded by AT1G24360; evidence: PMID 1575676. Note: cDNA clones encoding the fatty-acid- biosynthetic enzyme 3-oxoacyl-[acyl-carrier-protein] reductase, chloroplastic were isolated from an Arabidopsis thaliana leaf library. The N-terminal end of the coding region shows features typical of a stromal-targeting plastid-transit peptide. The deduced amino acid sequences have 41% and 55% identity respectively with the nodG-gene product of Rhizobium meliloti, one of the host-specific genes that restrict infectivity of this bacterium to a small range of host plants.
9. a (3R)-3-hydroxyhexanoyl-[acp] => a (2E)-hex-2-enoyl-[acp] + H2O (EC 4.2.1.59; RXN-9520)
   no enzyme is linked to this step in the database
10. a (2E)-hex-2-enoyl-[acp] + NADH + H+ => a hexanoyl-[acp] + NAD+ (EC 1.3.1.9; RXN-9658)
   enzyme: enoyl-[acp] reductase [Brassica napus], gene not recorded (protein enoyl-[acyl-carrier-protein] reductase [NADH], chloroplastic); evidence: PMID 7075600, 6756317, 1912503. Note: Enoyl-[acp] reductase enzymes catalyze the final step in the fatty acid elongation cycle. The enzymes from animals utilize NADPH exclusively, and are specific for the A-form (EC 1.3.1.39). The yeast enzyme is also specific for NADPH, but requires the B-form (EC 1.3.1.10). The enzyme from E. coli can utilize either the B-form of NADPH (EC 1.3.1.10) or NADH (EC 1.3.1.9). Plants appear to have multiple enzymes that can utilize either NADH or NADPH, but only the NADH-dependent enzymes have been characterized so far. Plant enoyl-ACP reductases have been purified from several plants, including avocado mesocarp, spinach leaves and Brassica napus (rape seed) seeds [PMID 3732599, 2194572]. Two forms of enoyl-ACP reductase have been described (type I and type II) which differ with respect to the preferred hydrogen donor (NADPH or NADH) and substrate specificity. The native Brassica napus NADH-specific enoyl-ACP reductase has been purified to near homogeneity and was shown to consist of four identical subunits with a molecular mass of 34 kDa. The enzyme was purified again in 1991, and this time the protein was sequenced, and the sequence was used to locate a gene. The gene was expressed in E. coli, and activity was verified. Southern hybridizations showed that Brassica napus contains two pairs of related enoyl-[acp] reductase genes derived from the two distinct genes found in both its ancestors, Brassica oleracea and B. campestris.
11. a hexanoyl-[acp] + a malonyl-[acp] + H+ => a 3-oxooctanoyl-[acp] + CO2 + ACP (EC 2.3.1.179, 2.3.1.41; RXN-9523)
   enzyme: hexanoyl-[acp]:malonyl-[acyl-carrier protein] C-acyltransferase (decarboxylating) [Arabidopsis thaliana], gene not recorded (protein 3-oxoacyl-[acyl-carrier-protein] synthase I, chloroplastic); located in mitochondrial lumen. Note: Plant chloroplasts have three isoforms of ketoacyl-[acp] synthase, encoded by KASI, KASII and KAS III. KAS III is important for the initial condensation, and accepts only uses (C2)-CoA compounds. KAS I is responsible for further chain elongation up to 14-carbon, and thus is responsible for the synthesis of a palmitoyl-[acp]. KAS II condenses a palmitoyl-[acp] with malonyl-ACP to form a stearoyl-[acp]. While KAS I and KAS II use beta-ketoacyl-[acp] as the priming unit, KAS III uses acetyl-CoA. A full length mRNA clone of the KASI gene was obtained, and found to share 89.9% identity to the mature castor bean KAS and 82.6 % amino acid identity to the mature barley KAS12. The transit peptide is 48 amino acid long, followed by a mature polypeptide of 425 amino acids. The gene was deposited at the Plant Gene Register as PGR95-027.
12. a 3-oxooctanoyl-[acp] + NADPH + H+ => a (3R)-3-hydroxyoctanoyl-[acp] + NADP+ (EC 1.1.1.100; RXN-9524)
   enzyme: (R)-3-hydroxyoctanoyl-[acyl-carrier-protein]:NADP+ oxidoreductase [Arabidopsis thaliana], encoded by AT1G24360; evidence: PMID 1575676. Note: cDNA clones encoding the fatty-acid- biosynthetic enzyme 3-oxoacyl-[acyl-carrier-protein] reductase, chloroplastic were isolated from an Arabidopsis thaliana leaf library. The N-terminal end of the coding region shows features typical of a stromal-targeting plastid-transit peptide. The deduced amino acid sequences have 41% and 55% identity respectively with the nodG-gene product of Rhizobium meliloti, one of the host-specific genes that restrict infectivity of this bacterium to a small range of host plants.
13. a (3R)-3-hydroxyoctanoyl-[acp] => a (2E)-oct-2-enoyl-[acp] + H2O (EC 4.2.1.59; 4.2.1.59-RXN)
   no enzyme is linked to this step in the database
14. a (2E)-oct-2-enoyl-[acp] + NADH + H+ => an octanoyl-[acp] + NAD+ (EC 1.3.1.9; RXN-9659)
   enzyme: enoyl-[acp] reductase [Brassica napus], gene not recorded (protein enoyl-[acyl-carrier-protein] reductase [NADH], chloroplastic); evidence: PMID 7075600, 6756317, 1912503. Note: Enoyl-[acp] reductase enzymes catalyze the final step in the fatty acid elongation cycle. The enzymes from animals utilize NADPH exclusively, and are specific for the A-form (EC 1.3.1.39). The yeast enzyme is also specific for NADPH, but requires the B-form (EC 1.3.1.10). The enzyme from E. coli can utilize either the B-form of NADPH (EC 1.3.1.10) or NADH (EC 1.3.1.9). Plants appear to have multiple enzymes that can utilize either NADH or NADPH, but only the NADH-dependent enzymes have been characterized so far. Plant enoyl-ACP reductases have been purified from several plants, including avocado mesocarp, spinach leaves and Brassica napus (rape seed) seeds [PMID 3732599, 2194572]. Two forms of enoyl-ACP reductase have been described (type I and type II) which differ with respect to the preferred hydrogen donor (NADPH or NADH) and substrate specificity. The native Brassica napus NADH-specific enoyl-ACP reductase has been purified to near homogeneity and was shown to consist of four identical subunits with a molecular mass of 34 kDa. The enzyme was purified again in 1991, and this time the protein was sequenced, and the sequence was used to locate a gene. The gene was expressed in E. coli, and activity was verified. Southern hybridizations showed that Brassica napus contains two pairs of related enoyl-[acp] reductase genes derived from the two distinct genes found in both its ancestors, Brassica oleracea and B. campestris.
15. an octanoyl-[acp] + a malonyl-[acp] + H+ => a 3-oxodecanoyl-[acp] + CO2 + ACP (EC 2.3.1.179, 2.3.1.41; RXN-9527)
   enzyme: octanoyl-[acp]:malonyl-[acyl-carrier protein] C-acyltransferase (decarboxylating) [Arabidopsis thaliana], gene not recorded (protein 3-oxoacyl-[acyl-carrier-protein] synthase I, chloroplastic); located in mitochondrial lumen. Note: Plant chloroplasts have three isoforms of ketoacyl-[acp] synthase, encoded by KASI, KASII and KAS III. KAS III is important for the initial condensation, and accepts only uses (C2)-CoA compounds. KAS I is responsible for further chain elongation up to 14-carbon, and thus is responsible for the synthesis of a palmitoyl-[acp]. KAS II condenses a palmitoyl-[acp] with malonyl-ACP to form a stearoyl-[acp]. While KAS I and KAS II use beta-ketoacyl-[acp] as the priming unit, KAS III uses acetyl-CoA. A full length mRNA clone of the KASI gene was obtained, and found to share 89.9% identity to the mature castor bean KAS and 82.6 % amino acid identity to the mature barley KAS12. The transit peptide is 48 amino acid long, followed by a mature polypeptide of 425 amino acids. The gene was deposited at the Plant Gene Register as PGR95-027.
16. a 3-oxodecanoyl-[acp] + NADPH + H+ => a (3R)-3-hydroxydecanoyl-[acp] + NADP+ (EC 1.1.1.100; RXN-9528)
   enzyme: (R)-3-hydroxydecanoyl-[acyl-carrier-protein]:NADP+ oxidoreductase [Arabidopsis thaliana], encoded by AT1G24360; evidence: PMID 1575676. Note: cDNA clones encoding the fatty-acid- biosynthetic enzyme 3-oxoacyl-[acyl-carrier-protein] reductase, chloroplastic were isolated from an Arabidopsis thaliana leaf library. The N-terminal end of the coding region shows features typical of a stromal-targeting plastid-transit peptide. The deduced amino acid sequences have 41% and 55% identity respectively with the nodG-gene product of Rhizobium meliloti, one of the host-specific genes that restrict infectivity of this bacterium to a small range of host plants.
17. a (3R)-3-hydroxydecanoyl-[acp] => a (2E)-dec-2-enoyl-[acp] + H2O (EC 4.2.1.59; RXN-9655)
   no enzyme is linked to this step in the database
18. a (2E)-dec-2-enoyl-[acp] + NADH + H+ => a decanoyl-[acp] + NAD+ (EC 1.3.1.9; RXN-9660)
   enzyme: enoyl-[acp] reductase [Brassica napus], gene not recorded (protein enoyl-[acyl-carrier-protein] reductase [NADH], chloroplastic); evidence: PMID 7075600, 6756317, 1912503. Note: Enoyl-[acp] reductase enzymes catalyze the final step in the fatty acid elongation cycle. The enzymes from animals utilize NADPH exclusively, and are specific for the A-form (EC 1.3.1.39). The yeast enzyme is also specific for NADPH, but requires the B-form (EC 1.3.1.10). The enzyme from E. coli can utilize either the B-form of NADPH (EC 1.3.1.10) or NADH (EC 1.3.1.9). Plants appear to have multiple enzymes that can utilize either NADH or NADPH, but only the NADH-dependent enzymes have been characterized so far. Plant enoyl-ACP reductases have been purified from several plants, including avocado mesocarp, spinach leaves and Brassica napus (rape seed) seeds [PMID 3732599, 2194572]. Two forms of enoyl-ACP reductase have been described (type I and type II) which differ with respect to the preferred hydrogen donor (NADPH or NADH) and substrate specificity. The native Brassica napus NADH-specific enoyl-ACP reductase has been purified to near homogeneity and was shown to consist of four identical subunits with a molecular mass of 34 kDa. The enzyme was purified again in 1991, and this time the protein was sequenced, and the sequence was used to locate a gene. The gene was expressed in E. coli, and activity was verified. Southern hybridizations showed that Brassica napus contains two pairs of related enoyl-[acp] reductase genes derived from the two distinct genes found in both its ancestors, Brassica oleracea and B. campestris.
19. a decanoyl-[acp] + a malonyl-[acp] + H+ => a 3-oxododecanoyl-[acp] + CO2 + ACP (EC 2.3.1.179, 2.3.1.41; RXN-9531)
   enzyme: decanoyl-[acp]:malonyl-[acyl-carrier protein] C-acyltransferase (decarboxylating) [Arabidopsis thaliana], gene not recorded (protein 3-oxoacyl-[acyl-carrier-protein] synthase I, chloroplastic); located in mitochondrial lumen. Note: Plant chloroplasts have three isoforms of ketoacyl-[acp] synthase, encoded by KASI, KASII and KAS III. KAS III is important for the initial condensation, and accepts only uses (C2)-CoA compounds. KAS I is responsible for further chain elongation up to 14-carbon, and thus is responsible for the synthesis of a palmitoyl-[acp]. KAS II condenses a palmitoyl-[acp] with malonyl-ACP to form a stearoyl-[acp]. While KAS I and KAS II use beta-ketoacyl-[acp] as the priming unit, KAS III uses acetyl-CoA. A full length mRNA clone of the KASI gene was obtained, and found to share 89.9% identity to the mature castor bean KAS and 82.6 % amino acid identity to the mature barley KAS12. The transit peptide is 48 amino acid long, followed by a mature polypeptide of 425 amino acids. The gene was deposited at the Plant Gene Register as PGR95-027.
20. a 3-oxododecanoyl-[acp] + NADPH + H+ => a (3R)-3-hydroxydodecanoyl-[acp] + NADP+ (EC 1.1.1.100; RXN-9532)
   enzyme: (R)-3-hydroxydodecanoyl-[acyl-carrier-protein]:NADP+ oxidoreductase [Arabidopsis thaliana], encoded by AT1G24360; evidence: PMID 1575676. Note: cDNA clones encoding the fatty-acid- biosynthetic enzyme 3-oxoacyl-[acyl-carrier-protein] reductase, chloroplastic were isolated from an Arabidopsis thaliana leaf library. The N-terminal end of the coding region shows features typical of a stromal-targeting plastid-transit peptide. The deduced amino acid sequences have 41% and 55% identity respectively with the nodG-gene product of Rhizobium meliloti, one of the host-specific genes that restrict infectivity of this bacterium to a small range of host plants.
